Taxusin (cpd21385) in ModelSEED biochemistry

formula C28H40O8, charge 0, mass 504.0; SMILES C=C1[C@@H](OC(C)=O)CC[C@]2(C)[C@@H]1C[C@@H]1C[C@H](OC(C)=O)C(C)=C([C@@H](OC(C)=O)[C@@H]2OC(C)=O)C1(C)C; InChIKey SKJSIVQEPKBFTJ-HUWILPJBSA-N

Synonyms: (+)-taxusin; (5alpha,9alpha,10beta,13alpha)-taxa-4(20),11-diene-5,9,10,13-tetrayl tetraacetate; Taxa-4(20),11-diene-5alpha,9alpha,10beta,13alpha-tetrayl tetraacetate; taxa-4(20),11-diene-5alpha,9alpha,10beta,13alpha-tetrayl tetraacetate

KEGG C20152; MetaCyc CPD-13925; ChEBI 63664

Consumed in:
- NADPH + O2 + H+ + Taxusin => H2O + NADP + 7beta-Hydroxytaxusin (rxn16709, EC 1.14.13.147)
- O2 + Reduced flavin + Taxusin <=> H2O + H+ + Flavin + 2alpha-hydroxytaxusin (rxn44764)
- O2 + Reduced flavin + Taxusin <=> H2O + H+ + Flavin + 7beta-Hydroxytaxusin (rxn46236)